AMP biosynthesis via de novo pathway in Deinococcus deserti (strain DSM 17065 / CIP 109153 / LMG 22923 / VCD115)

Class: Purine metabolism

Sub-pathway: AMP from IMP
Step 1 of 2: Adenylosuccinate synthetase, gene purA (Deide_02690), UniProt C1CZ40, EC 6.3.4.4
  IMP + L-aspartate + GTP = N(6)-(1,2-dicarboxyethyl)-AMP + GDP + phosphate + 2 H(+) [RHEA:15753]
  Cofactors: Mg(2+)
  Location: Cytoplasm
  Evidence for the pathway: by sequence model
